Organism: Homo sapiens
Source: CellChatDB complex, pathway

Members (4):
HRH1, HRH2, HRH3, HRH4

Category: Histamine